Pathway figure: ALK-EGFR-AKT pathway promote STING-dependent innate immune response in macrophage during bacterial sepsis
Paper: Emerging Roles of ALK in Immunity and Insights for Immunotherapy. Lan Wang, et al. Cancers (Basel). 2020 Feb;12(2):426. PMC7072244, F2
Automatic matches of the figure's words to Homo sapiens gene names (unchecked): EGFR, CGAS, TBK1, IRF3
